FUT6 (Homo sapiens): relations recorded in HumanCyc
These relations were computed from reaction records, so a cited paper may support only one of the underlying steps.

FUT6 catalyses a step that follows the step catalysed by FPGT [PMID 1339443].